# Transferred to 1.14.14.120
EC 1.14.13.183
Class: Oxidoreductases > Acting on paired donors, with incorporation or reduction of molecular oxygen > With NADH or NADPH as one donor, and incorporation of one atom of oxygen into the other donor

## Reactions in KEGG
  Dammarenediol-II + [Reduced NADPH---hemoprotein reductase] + Oxygen <=> Protopanaxadiol + [Oxidized NADPH---hemoprotein reductase] + H2O (R10540)

## Comment
  Transferred entry: dammarenediol 12-hydroxylase. Now EC 1.14.14.120, dammarenediol 12-hydroxylase

## History
  EC 1.14.13.183 created 2013, deleted 2018
